DHX15: innate immunity interactions
Curated in InnateDB. Organism: Homo sapiens.

EED interacts with DHX15 (physical association). anti bait coimmunoprecipitation, epithelial cell, prostate gland, PMID 24457600; affinity chromatography technology, PMID 24457600
Nlrp6 interacts with DHX15 (physical association). anti tag coimmunoprecipitation, epithelial cell, embryonic kidney cell line, PMID 26494172